TRIM28 (tripartite motif containing 28)
Homo sapiens, OmniPath curated transcription factor targets

Targets, with the resources that list them (207):
- TAL1: PAZAR; PMID 17542650
- TATDN2: ENCODE-proximal
- RAB36: ENCODE-proximal
- RPS6KC1: PAZAR; PMID 17542650
- C1orf159: PAZAR; PMID 17542650
- MACF1: PAZAR; PMID 17542650
- RAP1A: PAZAR; PMID 17542650
- MAPK1: ENCODE-proximal
- SGIP1: PAZAR; PMID 17542650
- CNR2: PAZAR; PMID 17542650
- PRAME: ENCODE-proximal
- PMVK: PAZAR; PMID 17542650
- PLEKHA6 (pleckstrin homology domain containing A6): PAZAR; PMID 17542650
- CSMD2 (CUB and Sushi multiple domains 2): PAZAR; PMID 17542650
- CGN: PAZAR; PMID 17542650
- IMMP2L: ENCODE-proximal
- LCE3B: PAZAR; PMID 17542650
- PARP1: PAZAR; PMID 17542650
- YPEL1: ENCODE-proximal
- MDM4 (MDM4 regulator of p53): PAZAR; PMID 17542650
- H2AC17: ENCODE-proximal
- USP1: PAZAR; PMID 17542650
- CROCC: PAZAR; PMID 17542650
- ZP4: PAZAR; PMID 17542650
- NOTUM: ENCODE-distal
- KHDRBS1: PAZAR; PMID 17542650
- RHOU: PAZAR; PMID 17542650
- PRDM16: PAZAR; PMID 17542650
- H3C3: ENCODE-proximal
- ZNF274 (zinc finger protein 274): CollecTRI, TRRUST; PMID 21170338
- ZNF436: ENCODE-proximal, PAZAR; PMID 17542650
- ZNF695: PAZAR; PMID 17542650
- H2AC7: ENCODE-proximal
- GFI1: PAZAR; PMID 17542650
- GGTLC2: ENCODE-distal
- FAM20B: PAZAR; PMID 17542650
- MAPRE2: ENCODE-proximal
- VIM: PAZAR; PMID 10777586
- FMOD: PAZAR; PMID 17542650
- AADACL4: PAZAR; PMID 17542650
- UBIAD1: PAZAR; PMID 17542650
- C1orf21: PAZAR; PMID 17542650
- TM4SF5: ENCODE-distal
- H3C15: PAZAR; PMID 17542650
- PROX1: PAZAR; PMID 17542650
- ZC3H12A: PAZAR; PMID 17542650
- SSBP3: PAZAR; PMID 17542650
- PI4KA: ENCODE-proximal
- HJV: PAZAR; PMID 17542650
- MTTP: ENCODE-distal
- C1orf94: PAZAR; PMID 17542650
- ZNF300: ENCODE-proximal
- ZFP69: PAZAR; PMID 17542650
- ID1: CollecTRI, TRRUST; PMID 21876767
- RBM33: ENCODE-proximal
- TTR (transthyretin): ENCODE-distal
- SDF2L1: ENCODE-proximal
- MKLN1: ENCODE-proximal
- ZNF684 (zinc finger protein 684): PAZAR; PMID 17542650
- PDE4DIP: ENCODE-proximal
- HLX: PAZAR; PMID 17542650
- SNAP29: ENCODE-proximal
- FLVCR1: PAZAR; PMID 17542650
- ZSCAN20: PAZAR; PMID 17542650
- ZNF280A: ENCODE-proximal
- PKN2: PAZAR; PMID 17542650
- ARF1: PAZAR; PMID 17542650
- ZNF501: ENCODE-proximal
- TESC: ENCODE-distal
- RUNX3: PAZAR; PMID 17542650
- MRPL40: ENCODE-proximal
- RCC1: ENCODE-proximal, PAZAR; PMID 17542650
- CEP170: PAZAR; PMID 17542650
- ZNF572: ENCODE-proximal
- SLC44A3: PAZAR; PMID 17542650
- ZNF595: ENCODE-proximal
- ZMYM6: PAZAR; PMID 17542650
- ARHGEF10L: ENCODE-distal
- GLTPD2: ENCODE-distal
- DMRTB1: PAZAR; PMID 17542650
- ANKRD30BL: ENCODE-proximal
- SLC16A1: PAZAR; PMID 17542650
- PRKAB2: PAZAR; PMID 17542650
- KANK4: PAZAR; PMID 17542650
- ZNF792: ENCODE-proximal
- AZIN2: PAZAR; PMID 17542650
- IER5 (immediate early response 5): PAZAR; PMID 17542650
- HPDL: PAZAR; PMID 17542650
- SEC22B: ENCODE-proximal
- E2F3: CollecTRI, TRRUST; PMID 23060449
- PCMT1: ENCODE-distal
- IFI16: PAZAR; PMID 17542650
- AIF1L: ENCODE-proximal
- MATN1: PAZAR; PMID 17542650
- GRIK3: PAZAR; PMID 17542650
- OBSCN: PAZAR; PMID 17542650
- CHI3L1: PAZAR; PMID 17542650
- PRKAR2B: ENCODE-proximal
- KIF26B: PAZAR; PMID 17542650
- H4C9: ENCODE-proximal
- DDR2 (discoidin domain receptor tyrosine kinase 2): PAZAR; PMID 17542650
- H2BC6: ENCODE-proximal
- CYP4B1: PAZAR; PMID 17542650
- BTBD8: PAZAR; PMID 17542650
- RAB3B: PAZAR; PMID 17542650
- HIRA: ENCODE-proximal
- ID3: ENCODE-proximal
- E2F4: CollecTRI, TRRUST; PMID 23060449
- NUP214: ENCODE-proximal
- ARMH1: PAZAR; PMID 17542650
- TNNI1: PAZAR; PMID 17542650
- ZNHIT6: PAZAR; PMID 17542650
- MAP3K21: PAZAR; PMID 17542650
- PGM1: PAZAR; PMID 17542650
- ST20: ENCODE-proximal
- CD55: PAZAR; PMID 17542650
- PRAMEF20: PAZAR; PMID 17542650
- FCGR3A: PAZAR; PMID 17542650
- BSND: PAZAR; PMID 17542650
- SERTAD4 (SERTA domain containing 4): PAZAR; PMID 17542650
- CLIC4: PAZAR; PMID 17542650
- DNAH14: PAZAR; PMID 17542650
- SYT6: PAZAR; PMID 17542650
- ZFYVE9: PAZAR; PMID 17542650
- CCDC116: ENCODE-proximal
- TXNRD2: ENCODE-proximal
- PLA2G5: PAZAR; PMID 17542650
- ZFP69B: PAZAR; PMID 17542650
- ELAPOR1: PAZAR; PMID 17542650
- ADH6: ENCODE-distal
- NKAIN1: PAZAR; PMID 17542650
- CDC42BPA: PAZAR; PMID 17542650
- DSTYK: PAZAR; PMID 17542650
- FABP3: ENCODE-distal
- ZNF718: ENCODE-proximal
- GPC6: ENCODE-proximal
- PPIL2: ENCODE-proximal
- FANK1: ENCODE-proximal
- PTPRU: PAZAR; PMID 17542650
- YDJC (YdjC chitooligosaccharide deacetylase homolog): ENCODE-proximal
- BCR: ENCODE-proximal
- REN: PAZAR; PMID 17542650
- NID1: PAZAR; PMID 17542650
- ZNF436-AS1: ENCODE-proximal
- RSPH14: ENCODE-proximal
- HIVEP3: PAZAR; PMID 17542650
- LAMB3: PAZAR; PMID 17542650
- GNG12 (G protein subunit gamma 12): PAZAR; PMID 17542650
- CRKL: ENCODE-proximal
- TOP3B: ENCODE-proximal
- NMNAT2: PAZAR; PMID 17542650
- LHX4: PAZAR; PMID 17542650
- ZNF669: PAZAR; PMID 17542650
- ZNF326: PAZAR; PMID 17542650
- GNPAT: PAZAR; PMID 17542650
- IGSF21: PAZAR; PMID 17542650
- CXCL16: ENCODE-distal
- DIRAS3: PAZAR; PMID 17542650
- ZSCAN31: ENCODE-proximal
- GPC5: ENCODE-proximal
- OLFML3: PAZAR; PMID 17542650
- ZNF124: PAZAR; PMID 17542650
- HS2ST1: PAZAR; PMID 17542650
- POU3F1: PAZAR; PMID 17542650
- VPS13D: PAZAR; PMID 17542650
- ZNF263: ENCODE-proximal
- PIK3CB: ENCODE-proximal
- FMO2 (flavin containing dimethylaniline monoxygenase 2): PAZAR; PMID 17542650
- ZNF280B: ENCODE-proximal
- RGS7: PAZAR; PMID 17542650
- JUN: PAZAR; PMID 17542650
- H2BC11: ENCODE-proximal
- TNN (tenascin N): PAZAR; PMID 17542650
- C1QA: PAZAR; PMID 17542650
- ST3GAL3: PAZAR; PMID 17542650
- IRF2BP2: ENCODE-proximal
- BCAR3: PAZAR; PMID 17542650
- HP: ENCODE-distal
- NBPF1: ENCODE-proximal
- TCHH (trichohyalin): PAZAR; PMID 17542650
- TLE4: ENCODE-proximal
- ZNF678: PAZAR; PMID 17542650
- ZC3H11A: PAZAR; PMID 17542650
- ASPSCR1: ENCODE-distal
- SDC3: PAZAR; PMID 17542650
- NALF1: ENCODE-proximal
- MFSD2A: PAZAR; PMID 17542650
- PCDH9: ENCODE-proximal
- SP5 (Sp5 transcription factor): ENCODE-distal
- CERS2: PAZAR; PMID 17542650
- ABL1 (ABL proto-oncogene 1, non-receptor tyrosine kinase): ENCODE-proximal
- IVL (involucrin): PAZAR; PMID 17542650
- FNBP1L: PAZAR; PMID 17542650
- PTBP2: PAZAR; PMID 17542650
- CD7: ENCODE-distal
- COMT: ENCODE-proximal
- ERI3: PAZAR; PMID 17542650
- CEP85: PAZAR; PMID 17542650
- CATSPERE: PAZAR; PMID 17542650
- DISC1: PAZAR; PMID 17542650
- ROR1: PAZAR; PMID 17542650
- KRABD3: ENCODE-proximal
- NCMAP: PAZAR; PMID 17542650
- IL12RB2 (interleukin 12 receptor subunit beta 2): PAZAR; PMID 17542650
- SDCCAG8: PAZAR; PMID 17542650
- STX6: PAZAR; PMID 17542650
- RRAGC: PAZAR; PMID 17542650
